Ketoconazole
Oncorhynchus mykiss, Comparative Toxicogenomics Database, MeSH D007654

Ketoconazole results in decreased activity of protein:
- CYP1A, CYP3A (PMID 15180387)

Ketoconazole results in increased expression of mRNA:
- CYP1A (PMID 15180387)

Ketoconazole results in increased expression of protein:
- CYP3A (PMID 15180387)

Interactions in context:
- Ketoconazole results in increased expression of and results in increased activity of CYP1A protein (PMID 15180387, 18082278)
